# LRP5
Organism: Homo sapiens

Complexes listed under this subunit:
LRP5, LGR5 [Cellinker]
LRP5, RECK, FZD5, ADGRA2 [ICELLNET; PMID 30026314]
Norrin receptor complex: LRP5, TSPAN12, NDP, FZD4 [CORUM; PMID 19837033]
FZD3_LRP5: LRP5, FZD3 [CellChatDB, CellPhoneDB, ICELLNET; PMID 24032637, 35303793]
FZD10_LRP5: LRP5, FZD10 [CellChatDB, CellPhoneDB, ICELLNET; PMID 28733458, 18567805]
FZD1_LRP5: LRP5, FZD1 [CellChatDB, CellPhoneDB, ICELLNET; PMID 24032637, 28733458, 34017835, 35303793]
FZD2_LRP5: LRP5, FZD2 [CellChatDB, CellPhoneDB, ICELLNET; PMID 24032637, 28733458, 34017835, 35303793]
FZD5_LRP5: LRP5, FZD5 [CellChatDB, CellPhoneDB, ICELLNET; PMID 24032637, 28733458, 34017835, 35303793]
FZD6_LRP5: FZD6, LRP5 [CellChatDB, CellPhoneDB, ICELLNET; PMID 24032637, 34017835, 35303793, 30594556]
FZD8_LRP5: LRP5, FZD8 [CellChatDB, CellPhoneDB, ICELLNET; PMID 24032637, 26849959, 28733458, 35303793]
FZD7_LRP5: FZD7, LRP5 [CellChatDB, CellPhoneDB, ICELLNET; PMID 29979633, 34017835, 24032637, 28733458, 35303793]
FZD9_LRP5: FZD9, LRP5 [CellChatDB, CellPhoneDB, Cellinker, ICELLNET; PMID 24032637, 15705594, 19038973, 35303793]
FZD4_LRP5: LRP5, FZD4 [CellChatDB, CellPhoneDB, ICELLNET; PMID 34017835, 24032637, 30135577, 28733458, 35303793, 28675177, 16602827]